An enzyme

Reaction:
  7,8-dihydro-7,8-dihydroxykynurenate + NAD+ = 7,8-dihydroxykynurenate + NADH + H+

Reactions in KEGG:
  7,8-Dihydro-7,8-dihydroxykynurenate + NAD+ <=> 7,8-Dihydroxykynurenate + NADH + H+ (R03251)

Substrates:
  7,8-dihydro-7,8-dihydroxykynurenate; NAD+

Products:
  7,8-dihydroxykynurenate; NADH; H+

Pathways:
  Tryptophan metabolism (map00380)

This enzyme is kynurenate-7,8-dihydrodiol dehydrogenase.
EC 1.3.1.18
Class: Oxidoreductases > Acting on the CH-CH group of donors > With NAD+ or NADP+ as acceptor
Systematic name: 7,8-dihydro-7,8-dihydroxykynurenate:NAD+ oxidoreductase
Also called: 7,8-dihydro-7,8-dihydroxykynurenate dehydrogenase; 7,8-dihydroxykynurenic acid 7,8-diol dehydrogenase

History:
  EC 1.3.1.18 created 1972

References:
  TANIUCHI H and HAYAISHI O. Studies on the metabolism of kynurenic acid. III. Enzymatic formation of 7,8-dihydroxykynurenic acid from kynurenic acid. J Biol Chem 238:283-93 (1963) PMID:13984873
